Protein Quality Control at the Mitochondrial Surface
Protein Quality Control at the Mitochondrial Surface. Fabian den Brave, et al. Front Cell Dev Biol. 2021;9:795685. PMC8678412, F2

Quality control of protein import. The mitochondrial protein translocation-associated degradation (mitoTAD) pathway removes precursor proteins from the TOM complex that arrest in the translocon during transport. Ubx2 recruits the AAA-ATPase Cdc48 for extraction of stalled precursor proteins from the TOM channel for proteasomal turnover. In the mitochondrial compromised protein import response (mitoCPR) the expression of the CIS1 gene is induced upon mitochondrial import stress. Cis1 links the membrane bound AAA-ATPase Msp1 to Tom70 to facilitate the extraction and subsequent proteasomal turnover of stalled precursor proteins.

Automatic matches of the figure's words to Homo sapiens gene names (unchecked): PSMA1, PSMA2, PSMA3, PSMA4, PSMA5, PSMA6, PSMA7, PSMA8, PSMB1, PSMB10, PSMB2, PSMB3, PSMB4, PSMB5, PSMB6, PSMB7, PSMB8, PSMB9, PSMC1, PSMC2, PSMC3, PSMC4, PSMC5, PSMC6, PSMD1, PSMD10, PSMD11, PSMD12, PSMD13, PSMD14, PSMD2, PSMD3, PSMD4, PSMD5, PSMD6, PSMD7, PSMD8, PSMD9, PSME1, PSME2, PSME3, PSMF1, SEM1, USP5, VCP, PRPF6, ATAD1, CISH, SOCS1
